Illustration of nanomaterial types, immune cell targets, and intracellular signaling pathways implicated in nanoparticle (NP)-mediated immunomodulation
Immunomodulatory Nanomaterials: Design Strategies, Mechanisms, Biomedical Applications, and Future Perspectives. Maharshi Thalla, et al. Biomedicines. 2026 May;14(5). PMC13203554, F5

Illustration of nanomaterial types, immune cell targets, and intracellular signaling pathways implicated in nanoparticle (NP)-mediated immunomodulation. The top panel illustrates seven classes of immunomodulatory nanomaterials—gold NPs, polymeric NPs, dendrimers, iron oxide NPs, liposomes, nanogels, and mesoporous silica NPs—each offering distinct physicochemical properties that govern their immunological interactions. The middle panel depicts the primary immune cell populations engaged by these nanomaterials, encompassing both innate effectors (macrophages, neutrophils, dendritic cells, and natural killer cells) and adaptive immune cells (T and B cells). The bottom panel delineates the key intracellular signaling cascades activated upon nanomaterial–immune cell interaction: Toll-like receptor (TLR) and stimulator of interferon genes (STING) pathway activation, mitogen-activated protein kinase (MAPK) cascade–driven NF-κB transcription, complement system activation leading to MHC class II (MHC-II) antigen presentation, and downstream MHC-II–mediated antibody production and phagocytosis. These converging pathways collectively drive pro-inflammatory cytokine release (TNF-α, IL-6, IL-12, IFN-γ), antigen presentation, and adaptive antibody responses, highlighting the capacity of engineered nanomaterials to precisely modulate both innate and adaptive immunity. IL-6—interleukin 6, IFN—interferon, TNF—tumor necrosis factor, MHC—major histocompatibility complex, NK—natural killer, TLR—Created in BioRender. Thalla, M. (2026) https://BioRender.com/f3irfqg (accessed on 28 February 2026)
